# mitochondrial cardiolipin hydrolase
KEGG ortholog K16862
Symbol: PLD6
EC: 3.1.4.-

[Functional classification]
  KEGG Orthology (KO) > Brite Hierarchies > Protein families: genetic information processing > Chromosome and associated proteins
  KEGG Orthology (KO) > Brite Hierarchies > Protein families: genetic information processing > Mitochondrial biogenesis
  Chromosome and associated proteins > Eukaryotic type > Gene silencing > piRNA pathway
  Mitochondrial biogenesis > Mitochondrial quality control factors > Mitochondrial dynamics > Fission and Fusion factors

[Genes in model organisms]
  Homo sapiens (human): PLD6
  Mus musculus (house mouse): Pld6
  Drosophila melanogaster (fruit fly): zuc
  Rattus norvegicus (rat): Pld6
  Danio rerio (zebrafish): pld6

[Cross-references]
  GO: 0035755

[References]
  Huang H et al. piRNA-associated germline nuage formation and spermatogenesis require MitoPLD profusogenic mitochondrial-surface lipid signaling. Dev Cell 20:376-87 (2011) PMID:21397848
  Pane A et al. zucchini and squash encode two putative nucleases required for rasiRNA production in the Drosophila germline. Dev Cell 12:851-62 (2007) PMID:17543859
